MalR regulon
Streptococcus gordonii str. Challis substr. CH1, RegPrecise 3

Biological process: Maltose utilization; Maltodextrin utilization
Effector: Maltose
Regulator family: LacI
Regulator locus tag: SGO_0100
Regulog: MalR - Streptococcaceae
Regulator type: Transcription factor
Regulation mode: repressor
Size: 11 genes in 5 operons
Method: comparative genomics reconstruction; positions are relative to the first gene's start codon

Regulated operons:
- nepU. Site: TTATGAAAACGTTTGCTTTA at -52 (score 5.7). Genes: nepU (SGO_1351): Neopullulanase (EC 3.2.1.135).
- amyA2. Site: CGACGCAAACGTTTGCGTCC at -105 (score 5.2). Genes: amyA2 (SGO_1075): Cytoplasmic alpha-amylase (EC 3.2.1.1).
- malX-malC-malD-malA-malR. Sites: CAACGAAAACGTTTGCGTAG at -280 (score 5.5); TTAAGAAAACGTTTGCGTAA at -66 (score 6). Genes: malX (SGO_0104): Maltose/maltodextrin ABC transporter, substrate-binding protein; malC (SGO_0103): Maltose/maltodextrin ABC transporter, permease protein 1; malD (SGO_0102): Maltose/maltodextrin ABC transporter, permease protein 2; malA (SGO_0101): Maltodextrose utilization protein MalA; malR (SGO_0100): Maltose utilization transcriptional regulator MalR, LacI family.
- malM-malP. Sites: TTACGCAAACGTTTTCTTAA at -278 (score 5.7); CTACGCAAACGTTTTCGTTG at -64 (score 5.4). Genes: malM (SGO_0105): 4-alpha-glucanotransferase (amylomaltase) (EC 2.4.1.25); malP (SGO_0106): Maltodextrin phosphorylase (EC 2.4.1.1).
- ptsG-rgfB. Sites: TCACGCAATCGTTTGCTTAA at -290 (score 5.3); CAATGCAAACGATTTCATAT at -49 (score 5.6). Genes: ptsG (SGO_0505): PTS system glucose-specific EIICBA component (EC 2.7.1.69); rgfB (SGO_0506): Exodeoxyribonuclease III (EC 3.1.11.2).
